Thiamine diphosphate biosynthesis in Ehrlichia sennetsu (strain ATCC VR-367 / Miyayama) (Neorickettsia sennetsu)

Class: Cofactor biosynthesis

Member: Thiazole synthase, gene thiG (NSE_0483), UniProt Q2GDS9, EC 2.8.1.10
  [ThiS sulfur-carrier protein]-C-terminal-Gly-aminoethanethioate + 2-iminoacetate + 1-deoxy-D-xylulose 5-phosphate = [ThiS sulfur-carrier protein]-C-terminal Gly-Gly + 2-[(2R,5Z)-2-carboxy-4-methylthiazol-5(2H)-ylidene]ethyl phosphate + 2 H2O + H(+) [RHEA:26297]
  Location: Cytoplasm
  Evidence for the pathway: by sequence model
